Tyrosyl-tRNA synthetase, mitochondrial (MSY1, YPL097W, UniProt P48527); also called Tyrosine--tRNA ligase, TyrRS

Organism: Saccharomyces cerevisiae S288C
EC: 6.1.1.1
Location: Mitochondrion matrix
General function: Involved in nucleotide binding
Specific function: Catalyzes the attachment of tyrosine to tRNA(Tyr) in a two-step reaction:tyrosine is first activated by ATP to form Tyr- AMP and then transferred to the acceptor end of tRNA(Tyr)

Reactions
L-Tyrosine + Adenosine triphosphate + tRNA(Tyr) => Adenosine monophosphate + Pyrophosphate + Tyr-tRNA(Tyr)

Metabolites
Adenosine monophosphate; Adenosine triphosphate; Pyrophosphate; L-Tyrosine

Gene Ontology
Component: intracellular part; cytoplasm; cell part
Function: nucleoside binding; purine nucleoside binding; adenyl nucleotide binding; tyrosine-tRNA ligase activity; adenyl ribonucleotide binding; ATP binding; ligase activity, forming carbon-oxygen bonds; ligase activity, forming aminoacyl-tRNA and related compounds; aminoacyl-tRNA ligase activity; catalytic activity; nucleotide binding; ligase activity; binding
Process: tRNA aminoacylation for protein translation; macromolecule biosynthetic process; cellular macromolecule biosynthetic process; translation; tyrosyl-tRNA aminoacylation; metabolic process; cellular macromolecule metabolic process; macromolecule metabolic process; RNA metabolic process; ncRNA metabolic process; biosynthetic process; tRNA metabolic process; tRNA aminoacylation

References
PMID 9169875, PMID 14562095, PMID 14562106, PMID 14576278, PMID 16823961